HRD3 (SGD:S000004197)
Organism: Saccharomyces cerevisiae S288C
Type: Gene Ontology causal activity model

Annotated activities:
- HRD3 acts in retrograde protein transport, ER to cytosol [mutant phenotype: PMID 24292014]
- HRD3 acts in negative regulation of protein autoubiquitination (input HRD1) [direct assay: PMID 31713515]
- HRD3 acts in ERAD pathway [direct assay: PMID 12105183]
Other statements:
- HRD3 (contributes to ubiquitin-protein transferase activity) [direct assay: PMID 11390656]
- HRD3 (located in endoplasmic reticulum membrane) [physical interaction: PMID 16619026]
- HRD3 (located in endoplasmic reticulum) [high throughput direct assay: PMID 26928762]
- HRD3 (part of Hrd1p ubiquitin ligase ERAD-L complex) [direct assay: PMID 16873066]
- HRD3 (part of Hrd1p ubiquitin ligase ERAD-M complex) [direct assay: PMID 16873066]
- HRD3 (part of luminal surveillance complex) [direct assay: PMID 16873065]